Organism: Clostridium perfringens (strain ATCC 13124 / DSM 756 / JCM 1290 / NCIMB 6125 / NCTC 8237 / Type A)

Sub-pathway: glycine from L-serine
Step 1 of 1: Serine hydroxymethyltransferase, gene glyA (CPF_2184), UniProt Q0TP32, EC 2.1.2.1
  (6R)-5,10-methylene-5,6,7,8-tetrahydrofolate + glycine + H2O = (6S)-5,6,7,8-tetrahydrofolate + L-serine [RHEA:15481]
  Cofactors: pyridoxal 5'-phosphate
  Location: Cytoplasm
  Evidence for the pathway: by sequence model

Pathway: glycine biosynthesis (amino-acid biosynthesis) in Clostridium perfringens (strain ATCC 13124 / DSM 756 / JCM 1290 / NCIMB 6125 / NCTC 8237 / Type A).
